CTF18-RFC
Signalling relations curated in SPIKE. Organism: Homo sapiens.
Involved in recruitment of pol epsilon

PMID: 20227374 

Complex with members: RFC, CHTF18
Downstream: CTF18-RFC activates (+) DNA polymerase epsilon by physical interaction, acting on POLE3 [Ogi 2010, PMID 20227374]